# Butirosin and neomycin biosynthesis (ec00524)

Organism: Escherichia coli K-12 MG1655
Source: ECMDB

## Proteins
FMN reductase (ssuE, b0937, P80644); Glucokinase (glk, b2388, P0A6V8)

## Metabolites
ADP; Adenosine triphosphate; D-Glucose; FMNH; Flavin Mononucleotide; Glucose 6-phosphate; Hydrogen ion; NADP; NADPH